Reg4 (MGI:MGI:1914959)
GO-CAM causal activity model. Organism: Mus musculus.

Annotated activities:
- Reg4 acts causally upstream of or within response to bacterium [PMID 23012479]
Other statements:
- Reg4 (located in cytoplasm) [PMID 12819006]
- Reg4 (located in extracellular region) [PMID 12819006]